Enzyme: 2-hydroxyquinoline 8-monooxygenase
EC 1.14.13.61
Class: Oxidoreductases > Acting on paired donors, with incorporation or reduction of molecular oxygen > With NADH or NADPH as one donor, and incorporation of one atom of oxygen into the other donor
Systematic name: quinolin-2(1H)-one,NADH:oxygen oxidoreductase (8-oxygenating)
Also called: 2-oxo-1,2-dihydroquinoline 8-monooxygenase

Reaction
  quinolin-2-ol + NADH + H+ + O2 = quinolin-2,8-diol + NAD+ + H2O

Reactions in KEGG
  Quinolin-2-ol + Oxygen + NADH + H+ <=> Quinolin-2,8-diol + NAD+ + H2O (R05158)

Substrates
  quinolin-2-ol; NADH; H+; O2

Products
  quinolin-2,8-diol; NAD+; H2O

Comment
  Requires iron. Quinolin-2-ol exists largely as the quinolin-2(1H)-one tautomer.

History
  EC 1.14.13.61 created 1999

References
  Rosche B et al. 2-Oxo-1,2-dihydroquinoline 8-monooxygenase, a two-component enzyme system from Pseudomonas putida 86. J Biol Chem 270:17836-42 (1995) PMID:7629085
